Candidate Homo sapiens genes, from OCR of the figure and alias matching: CTNNB1, SHH, SPARC, CXCR2, CXCR1

Caption: Schematic plots illustrate the signaling mechanism of various osteokines in intervertebral disc cells. PTHrP, binding to PTHR, could activate MAPK or PKA/CREB/Hedgehog pathways to protect disc from degeneration. Sclerostin binds to LRPs to activate Wnt/β-catenin pathway and matrix anabolism, while inhibits the expression of DKK-1 that inhibits Wnt/β-catenin pathway. Osteoprotegerin inhibits the RANK-RANKL interactions to protect disc from degeneration, while the intracellular signaling pathway is unknown. BMP-2,4,7,14(GDF5) binds BMPR-I/II to activate PI3K/Akt, Smads pathway and inhibit PUMA expression to protect disc from degeneration. Periostin could interact with Integrin receptors, NF-κB pathway and Wnt/β-catenin pathway to promote disc degeneration. Osteonectin/SPARC could modulate TLR-4, CXCR1/2, or GFs-GFRs interactions to protect disc from degeneration. Graphic elements were created using biorender.com
Paper: Roles of organokines in intervertebral disc homeostasis and degeneration. Yuxin He, et al. Front Endocrinol (Lausanne). 2024;15(NA). PMC10963452, F3
Pathway figure: Schematic plots illustrate the signaling mechanism of various osteokines in intervertebral disc cells
